Permethrin: biotransformation pathway (enviPath, EAWAG-BBD)

Permethrin is a synthetic insecticide of the pyrethroid family. Pyrethroids are derived from botanical pyrethrins. Approximately 2 million pounds of permethrin are applied annually for agricultural, residential, and public health use in the United States (US EPA, 2009). Like other pyrethroid insecticides, permethrin has a higher insect to mammal ratio of toxicity than organochlorine or organophosphate insecticides ([http://www.ncbi.nlm.nih.gov/pubmed/19853000|Laffin et al., 2010]). Permethrin biodegradation begins with ester hydrolysis ([http://www.ncbi.nlm.nih.gov/pubmed/3145715|Maloney et al., 1988]), an initial step widespread in pyrethroid metabolism, to produce 3-phenoxybenzyl alcohol and the side chain carboxylate. 3-Phenoxybenzyl alcohol is oxidized to 3-phenoxybenzoate, a major intermediate in pyrethroid insecticide metabolism. It then undergoes angular 1,6 dioxygenation by phenoxybenzoate dioxygenase. The resulting dihydrodiol spontaneously cleaves its ether to produce phenol and 3,4-dihydroxybenzoate ([http://www.ncbi.nlm.nih.gov/pubmed/10820337|Halden et al., 2000]). The other product of the initial esterase hydrolysis, 3-(2,2-dichloroethenyl)-2,2-dimethylcyclopropanecarboxylate, is mineralized to CO2, but the pathway and organisms that perform these steps are not known ([http://www.ncbi.nlm.nih.gov/pubmed/7069133|Jordan et al., 1982]).